MYH9-TUBB2A complex
Homo sapiens, CORUM

In humans, various mutations in the cellular myosin heavy chain 9 gene (MYH9) that encodes the myosin IIA heavy chain cause autosomal dominant diseases. Myosin IIA deficiency stabilized microtubules and shifted the balance between actomyosin and microtubules, increasing the persistence of microtubules in active membrane ruffles (PMID: 19262128). MYH9 was found to interact with TUBB2A, one of the major constituent of microtubules (PMID: 26496610).

Functions: myosin binding; beta-tubulin binding
Disease: Mutations in MYH9 were found to be associated with the four autosomal dominant disorders May-Hegglin, Fechtner, Sebastian and Epstein (PMID: 19262128). De novo mutations in the beta-tubulin gene TUBB2A cause simplified gyral patterning and infantile-onset epilepsy (PMID: 24702957).
Cell line: HeLa cells
Purification: western blot; fluorescence microscopy; Identification by mass spectrometry
Reference: PMID 26496610

Subunits (2):
- MYH9 (myosin heavy chain 9): Myosin-9
- TUBB2A (tubulin beta 2A class IIa): Tubulin beta-2A chain
